MYO1B: pathway-derived functional interactions
Reactome functional interaction network. Organism: Homo sapiens.

- MYO1B is acted on by [expression control] SRF.